Target: FZD1+LRP5
Organism: Homo sapiens
Identifier: complex of O75197_Q9UP38

Regulation collected from pathway and interaction resources:
- WNT1 (Proto-oncogene Wnt-1) acts on FZD1+LRP5 [CellChatDB, CellPhoneDB, ICELLNET; PMID 24032637, 35303793]
- WNT2 (Protein Wnt-2) acts on FZD1+LRP5 [CellChatDB, CellPhoneDB, ICELLNET; PMID 24032637, 35303793]
- WNT3A (Protein Wnt-3a) acts on FZD1+LRP5 [CellChatDB, CellPhoneDB, ICELLNET; PMID 24032637, 35303793]
- WNT5A (Protein Wnt-5a) acts on FZD1+LRP5 [ICELLNET; PMID 24032637, 35303793]
- WNT10A (Protein Wnt-10a) acts on FZD1+LRP5 [CellChatDB, CellPhoneDB, ICELLNET; PMID 28733458]
- WNT3 (Proto-oncogene Wnt-3) acts on FZD1+LRP5 [CellChatDB, CellPhoneDB, ICELLNET; PMID 28733458]
- WNT5B (Protein Wnt-5b) acts on FZD1+LRP5 [CellPhoneDB, ICELLNET; PMID 34017835]
- WNT7A (Protein Wnt-7a) acts on FZD1+LRP5 [CellChatDB, CellPhoneDB, ICELLNET; PMID 28733458]
- WNT7B (Protein Wnt-7b) acts on FZD1+LRP5 [CellChatDB, CellPhoneDB, ICELLNET; PMID 28733458]
- WNT9A (Protein Wnt-9a) acts on FZD1+LRP5 [CellChatDB, CellPhoneDB, ICELLNET; PMID 28733458]
- Signalling regulators without a cited paper, each inhibits FZD1+LRP5: APCDD1, RNF43, ZNRF3 [CellChatDB-cofactors]
- Signalling regulators without a cited paper, each activates FZD1+LRP5: BAMBI [CellChatDB-cofactors]
- Signalling regulators without a cited paper, each acts on FZD1+LRP5: WNT10B [CellChatDB]; WNT16, WNT2B, WNT4, WNT6, WNT8A, WNT8B, WNT9B [CellChatDB, CellPhoneDB]

Intercellular roles and location: adhesion, cell surface, cell surface ligand, matrix adhesion, plasma membrane, receptor, transmembrane